ENaCαβγ
Class: ligand-gated ion channel
Family: Epithelial sodium channel (ENaC)
Subunits: ENaC α|ENaC β|ENaC γ

Ligands:
1. Approved drug: amiloride (channel blocker, non-selective; pIC50 6.7-7.0; human)
2. Approved drug: triamterene (channel blocker, non-selective; pIC50 5.3; human; PMID 8107805, 14500741)
3. S3969 (activator, non-selective; pEC50 5.9; human; PMID 18326490)
4. P552-02 (channel blocker, non-selective; pIC50 8.1; human)
5. benzamil (channel blocker, non-selective; pIC50 8.0; human)
6. BI1265162 (inhibitor, inhibition; pIC50 8.5; mouse)
7. EDT001 (inhibitor, inhibition; pIC50 7.2; human; PMID 39561495)